Ortholog: energy-coupling factor transport system substrate-specific component
KEGG ortholog K16929
